MNXR130652: carboxypeptidase A

Reaction: Carbobenzoxy-Gly-Gly (MNXM162825) + L-valine (MNXM199) = Carbobenzoxy-Gly-Gly-Val (MNXM167382) + H2O (WATER)
Not balanced or not checked.
Compounds:
- Carbobenzoxy-Gly-Gly (MNXM162825; sabiorkM:26757)
- L-valine (MNXM199; chebi:57762), C5H11NO2, charge 0, SMILES CC(C)[C@H]([NH3+])C(=O)[O-]
- Carbobenzoxy-Gly-Gly-Val (MNXM167382; sabiorkM:26758), C12H14N2O5, charge 0, SMILES O=C(O)CN=C(O)CN=C(O)OCC1=CC=CC=C1
- H2O (WATER; mnx:WATER), H2O, charge 0, SMILES [H]O[H]
EC numbers: 3.4.17.1 (carboxypeptidase A)

The same reaction in each source database:
- SABIO-RK 11619: H2O + Carbobenzoxy-Gly-Gly-Val = Valine + Carbobenzoxy-Gly-Gly
